Organism: Burkholderia orbicola (strain MC0-3)

Sub-pathway: 5-aminolevulinate from L-glutamyl-tRNA(Glu)
Step 1 of 2: Glutamyl-tRNA reductase, gene hemA (Bcenmc03_0483), UniProt B1JUS5, EC 1.2.1.70
  (S)-4-amino-5-oxopentanoate + tRNA(Glu) + NADP(+) = L-glutamyl-tRNA(Glu) + NADPH + H(+) [RHEA:12344]
  Evidence for the pathway: by sequence model
Step 2 of 2: Glutamate-1-semialdehyde 2,1-aminomutase, gene hemL (Bcenmc03_0923), UniProt B1JX81, EC 5.4.3.8
  (S)-4-amino-5-oxopentanoate = 5-aminolevulinate [RHEA:14265]
  Cofactors: pyridoxal 5'-phosphate
  Location: Cytoplasm
  Evidence for the pathway: by sequence model

Sub-pathway: coproporphyrinogen-III from 5-aminolevulinate
Step 2 of 4: Porphobilinogen deaminase, gene hemC (Bcenmc03_2429), UniProt B1JWR0, EC 2.5.1.61
  4 porphobilinogen + H2O = hydroxymethylbilane + 4 NH4(+) [RHEA:13185]
  Cofactors: dipyrromethane
  Evidence for the pathway: by sequence model

Sub-pathway: protoporphyrinogen-IX from coproporphyrinogen-III (O2 route)
Step 1 of 1: Oxygen-dependent coproporphyrinogen-III oxidase, gene hemF (Bcenmc03_2319), UniProt B1JW43, EC 1.3.3.3
  coproporphyrinogen III + O2 + 2 H(+) = protoporphyrinogen IX + 2 CO2 + 2 H2O [RHEA:18257]
  Cofactors: a divalent metal cation
  Location: Cytoplasm
  Evidence for the pathway: by sequence model

Pathway: protoporphyrin-IX biosynthesis (porphyrin-containing compound metabolism) in Burkholderia orbicola (strain MC0-3).
